MNXR197220: Aminopeptidase

Reaction: L-alanine (MNXM1105732) + L-aspartate (MNXM1364497) = Ala L asp L (MNXM1369381) + H2O (WATER)
Not balanced or not checked.
Compounds:
- L-alanine (MNXM1105732; chebi:57972), C3H7NO2, charge 0, SMILES C[C@H]([NH3+])C(=O)[O-]
- L-aspartate (MNXM1364497; chebi:29991), C4H6NO4, charge -1, SMILES [NH3+][C@@H](CC(=O)[O-])C(=O)[O-]
- Ala L asp L (MNXM1369381; biggM:ala_L_asp__L)
- H2O (WATER; mnx:WATER), H2O, charge 0, SMILES [H]O[H]

The same reaction in each source database:
- BiGG AMPEP13 (Aminopeptidase): L-Alanine + L-Aspartate = H2O H2O + Ala L asp L C7H11N2O5
